A compound

[Properties]
Formula: C21H32O5
Exact mass: 364.2250
Mol weight: 364.47

[Reactions]
this compound + NADP+ <=> Cortisol + NADPH + H+ (R02841, EC 1.3.1.3)
Urocortisol + NAD+ <=> this compound + NADH + H+ (R04832, EC 1.1.1.50)
Urocortisol + NADP+ <=> this compound + NADPH + H+ (R04833, EC 1.1.1.50)

[Pathways]
Steroid hormone biosynthesis (map00140)
Metabolic pathways (map01100)

[Classification]
Lipids > ST  Sterol lipids > ST02 Steroids > ST0203 C21 steroids (gluco/mineralocorticoids, progestogins) and derivatives

This compound is Dihydrocortisol.
KEGG compound C05471
Also called: 11beta,17alpha,21-Trihydroxy-5beta-pregnane-3,20-dione; 5beta-Pregnane-11beta,17alpha,21-triol-3,20-dione

[Cross-references]
CAS: 1482-50-4
PubChem: 7831
ChEBI: 732
LIPIDMAPS: LMST02030204
NIKKAJI: J39.546C
